# D-apionate oxidoisomerase
KEGG ortholog K23245
Symbol: apnO
EC: 1.1.1.421

[Functional classification]
* KEGG Orthology (KO) > Not Included in Pathway or Brite > Unclassified: metabolism > Enzymes with EC numbers
* Enzymes > 1. Oxidoreductases > 1.1  Acting on the CH-OH group of donors > 1.1.1  With NAD+ or NADP+ as acceptor > 1.1.1.421  D-apionate oxidoisomerase

[References]
* Carter MS et al. Functional assignment of multiple catabolic pathways for D-apiose. Nat Chem Biol 14:696-705 (2018) doi:10.1038/s41589-018-0067-7
